Aurkaip1 (MGI:MGI:1913327)
GO-CAM causal activity model. Organism: Mus musculus.

Annotated activities:
- Aurkaip1 acts causally upstream of or within positive regulation of proteolysis [PMID 12244051]
- Aurkaip1 has no recorded molecular function [GO_REF:0000015]
Other statements:
- Aurkaip1 (located in mitochondrion) [PMID 18614015]
- Aurkaip1 (located in nucleus) [PMID 12244051]